Ortholog: pilus assembly protein Flp/PilA
KEGG ortholog K02651
Symbol: flp, pilA

Pathways:
  Two-component system (map02020)
  Cell cycle - Caulobacter (map04112)

Functional classification:
  KEGG Orthology (KO) > Brite Hierarchies > Protein families: signaling and cellular processes > Secretion system
  KEGG Orthology (KO) > Brite Hierarchies > Protein families: signaling and cellular processes > Bacterial motility proteins
  Secretion system > Type II secretion system > Tight adherence (Tad) export apparatus
  Bacterial motility proteins > Pilus system > Pilus assembly proteins

Genes in model organisms:
  Pseudomonas aeruginosa PAO1: flp

Cross-references:
  COG: COG3847
  TC: 3.A.7.15 3.A.7.18

References:
  Wang Y and Chen C. Mutation analysis of the flp operon in Actinobacillus actinomycetemcomitans. Gene 351:61-71 (2005) doi:10.1016/j.gene.2005.02.010
